A biochemical reaction

Equation:
ATP + (6S)-6beta-Hydroxy-1,4,5,6-tetrahydronicotinamide-adenine dinucleotide <=> ADP + Orthophosphate + NADH

Compounds:
ATP (C00002, C10H16N5O13P3)
NADH (C00004, C21H29N7O14P2)
ADP (C00008, C10H15N5O10P2)
Orthophosphate (C00009, H3PO4)
(6S)-6beta-Hydroxy-1,4,5,6-tetrahydronicotinamide-adenine dinucleotide (C04856, C21H31N7O15P2)

Substrate-product pairs:
ATP / ADP (RC00002)
NADH / (6S)-6beta-Hydroxy-1,4,5,6-tetrahydronicotinamide-adenine dinucleotide (RC01058)

Name of this reaction: (6S)-6beta-hydroxy-1,4,5,6-tetrahydronicotinamide-adenine dinucleotide hydro-lyase (ATP-hydrolysing, NADH-forming)
KEGG reaction R00129

Enzymes:
ATP-dependent NAD(P)H-hydrate dehydratase (EC 4.2.1.93)

Cross-references:
RHEA: 19020
